Organism: Homo sapiens
Source: OmniPath curated transcription factor targets

Targets, with the resources that list them (7):
- HLA-A (major histocompatibility complex, class I, A): CollecTRI, DoRothEA, TRRUST; PMID 1409593
- HLA-G (major histocompatibility complex, class I, G): CollecTRI, DoRothEA, TRRUST; PMID 1409593
- HLA-E (major histocompatibility complex, class I, E): CollecTRI, DoRothEA, TRRUST; PMID 1409593
- HLA-B (major histocompatibility complex, class I, B): CollecTRI, DoRothEA, TRRUST; PMID 1409593
- HLA-C (major histocompatibility complex, class I, C): CollecTRI, DoRothEA, TRRUST; PMID 1409593
- SSTR2 (somatostatin receptor 2): CollecTRI, ExTRI, GOA, SIGNOR; PMID 10207097
- HLA-F (major histocompatibility complex, class I, F): CollecTRI, DoRothEA, TRRUST; PMID 1409593

Transcription factor: HIVEP2 (HIVEP zinc finger 2)
